2-deoxy-D-ribose 1-phosphate degradation in Agathobacter rectalis (strain ATCC 33656 / DSM 3377 / JCM 17463 / KCTC 5835 / VPI 0990) (Eubacterium rectale)

Class: Carbohydrate degradation

Sub-pathway: D-glyceraldehyde 3-phosphate and acetaldehyde from 2-deoxy-alpha-D-ribose 1-phosphate
Step 1 of 2: Phosphopentomutase, gene deoB (EUBREC_0296), UniProt C4ZB25, EC 5.4.2.7
  2-deoxy-alpha-D-ribose 1-phosphate = 2-deoxy-D-ribose 5-phosphate [RHEA:27658]
  alpha-D-ribose 1-phosphate = D-ribose 5-phosphate [RHEA:18793]
  Cofactors: Mn(2+)
  Location: Cytoplasm
  Function: Isomerase that catalyzes the conversion of deoxy-ribose 1-phosphate (dRib-1-P) and ribose 1-phosphate (Rib-1-P) to deoxy-ribose 5-phosphate (dRib-5-P) and ribose 5-phosphate (Rib-5-P), respectively.
  Evidence for the pathway: by sequence model
